Copper transport
Organism: Homo sapiens
Source: UniProt keyword, keyword

Members (6):
ATOX1, ATP7A, ATP7B, HEPHL1, SLC31A1, SLC31A2